Ligand: PTGS1
Organism: Homo sapiens
Protein name: Prostaglandin G/H synthase 1

Receptors in cell-cell communication lists:
TBXA2R (Thromboxane A2 receptor): listed by Pavlicev 2017